MNXR183811: reaction in the MetaNetX namespace

Reaction: UDP (MNXM1102128) + H(+) (MNXM1) + O-galactofuranose2-Mannose2-Glycans (MNXM744222) = UDP-alpha-D-galactofuranose (MNXM1102185) + O-galactofuranose-Mannose2-Glycans (MNXM744307)
Mass and charge balanced.
Compounds:
- UDP (MNXM1102128; chebi:58223), C9H11N2O12P2, charge -3, SMILES O=C1C=CN([C@@H]2O[C@H](COP(=O)([O-])OP(=O)([O-])[O-])[C@@H](O)[C@H]2O)C(=O)N1
- H(+) (MNXM1; mnx:PROTON), H, charge 1, SMILES [H+]
- O-galactofuranose2-Mannose2-Glycans (MNXM744222; seedM:cpd36392), C27H44NO23*3, charge 0, SMILES [*]N[C@H](C(=O)O[*])C([*])O[C@H]1O[C@H](CO[C@H]2O[C@H](CO[C@@H]3O[C@@H]([C@@H](CO)O[C@@H]4O[C@@H]([C@H](O)CO)[C@H](O)[C@H]4O)[C@H](O)[C@H]3O)[C@@H](O)[C@H](O)[C@@H]2O)[C@@H](O)[C@H](O)[C@@H]1O
- UDP-alpha-D-galactofuranose (MNXM1102185; chebi:66915), C15H22N2O17P2, charge -2, SMILES O=C1C=CN([C@@H]2O[C@H](COP(=O)([O-])OP(=O)([O-])O[C@H]3O[C@@H]([C@H](O)CO)[C@H](O)[C@H]3O)[C@@H](O)[C@H]2O)C(=O)N1
- O-galactofuranose-Mannose2-Glycans (MNXM744307; seedM:cpd36848), C21H34NO18*3, charge 0, SMILES [*]N[C@H](C(=O)O[*])C([*])O[C@H]1O[C@H](CO[C@H]2O[C@H](CO[C@@H]3O[C@@H]([C@H](O)CO)[C@H](O)[C@H]3O)[C@@H](O)[C@H](O)[C@@H]2O)[C@@H](O)[C@H](O)[C@@H]1O
EC numbers: 2.4.1.M27

The same reaction in each source database:
- ModelSEED rxn41026: UDP-D-galacto-1,4-furanose + O-galactofuranose-Mannose2-Glycans = UDP + O-galactofuranose2-Mannose2-Glycans
